Possible Homo sapiens genes, matched automatically to the figure's text: MTOR, YAP1, TFAP2C, TEAD4, CDX2

Caption: A diagram of mechanisms of glucose controlling the fate of blastocyst. During the transition from the eight-cell stage to blastocyst formation, glucose serves as a signaling transducer in cell metabolism. Glucose, via the hexosamine biosynthesis pathway (HBP), leads to protein O-GlcNAcylation of YAP1, directing it to the cell nucleus. In addition, through the pentose phosphate pathway (PPP), glucose-dependent nucleotide synthesis activates mTOR and enables Tfap2c translation. The interaction between YAP1, TEAD4 and TFAP2C forms a complex that activates CDX2 expression, controlling transcription of TE specific genes. O-GlcNAcylation, O-linked N-acetylglucosamine glycosylation; YAP1, yes-associated protein; mTOR, mechanistic target of rapamycin; TFAP2C, transcription factor AP-2 gamma; TEAD4, TEA-domain family member 4; CDX2, caudal type homeobox 2; GLUTs, glucose transporters; HBP, hexosamine biosynthetic pathway; PPP, pentose phosphate pathway; G-6-P, glucose-6-phosphate; F-6-P, fructose-6-phosphate; UDP-GlcNAc, uridine diphosphate N-acetylglucosamine; TE, trophectoderm; ICM, inner cell mass
Paper: Key glycometabolism during oocyte maturation and early embryonic development. Yichuan Zhang, et al. Reproduction. 2025 Feb 04;169(3). PMC11840835, F3
Pathway figure: Diagram of mechanisms of glucose controlling the fate of blastocyst
